MNXR158332: Long-Chain-Fatty-Acid Coenzyme A Ligase

Reaction: (11Z,14Z,17Z)-eicosatrienoate + ATP + CoA = diphosphate + (11Z,14Z,17Z)-eicosatrienoyl-CoA + AMP
Mass and charge balanced.

The same reaction in each source database:
- BiGG HMR_0381 (Long-Chain-Fatty-Acid Coenzyme A Ligase): AMP C10H12N5O7P + Diphosphate + 11Z,14Z,17Z-Eicosatrienoyl Coenzyme A = ATP C10H12N5O13P3 + Coenzyme A + 11Z,14Z,17Z-Eicosatrienoic Acid
- BiGG HMR_2989 (Long-Chain-Fatty-Acid Coenzyme A Ligase): AMP C10H12N5O7P + Diphosphate + 11Z,14Z,17Z-Eicosatrienoyl Coenzyme A = Coenzyme A + ATP C10H12N5O13P3 + 11Z,14Z,17Z-Eicosatrienoic Acid
- VMH HMR_0381: ATP + Coenzyme A + 11,14,17-Eicosatrienoic acid => AMP + Diphosphate + 11Z,14Z,17Z-Eicosatrienoyl Coenzyme A
- VMH HMR_2989: ATP + Coenzyme A + 11,14,17-Eicosatrienoic acid => AMP + Diphosphate + 11Z,14Z,17Z-Eicosatrienoyl Coenzyme A
